Text mining of the figure suggests these Homo sapiens genes: KLF2, KLF3, KLF15, UCP1, IL33, ST2

Caption: IL-17–mediated metabolic regulation in adipose tissue. The IL-17 pathway exerts an antiadipogenic role by suppressing adipocyte differentiation through decreased expression of proadipogenic TFs. IL-17A promotes thermogenesis in BAT by supporting a UCP1-dependent thermogenic response. Moreover, IL-17 synergizes with TNF-α to induce IL-33 by stromal adipose cells, leading to T reg cell expansion. IL-17F is reported to trigger sympathetic innervation and norepinephrine (NE) release.
Paper: The metabolism-modulating activity of IL-17 signaling in health and disease. Rami Bechara, et al. J Exp Med. 2021 May 3;218(5):e20202191. PMC8025242, F3
Pathway figure: Metabolism-modulating activity of IL-17 signaling in health and disease
